Caption: l-cysteine as a substrate for glutathione (GSH) synthesis as well as a source of reactive sulfur species (RSS), including sulfane sulfur, bound sulfane sulfur, and H2S produced during anaerobic metabolism. l-cysteine can also be metabolized by the aerobic pathway to sulfate or taurine. GST—glutathione S-transferase; γ-GT—gamma glutamyl transpeptidase; CSE—cystathionine γ-lyase; MST—3-mercaptopyruvate sulfurtransferase; TST—rhodanese.
Paper: Evaluation of Cysteine Metabolism in the Rat Liver and Kidney Following Intravenous Cocaine Administration and Abstinence. Danuta Kowalczyk-Pachel, et al. Antioxidants (Basel). 2021 Jan;10(1):74. PMC7827093, F1
Pathway figure: l-cysteine as a substrate for glutathione (GSH) synthesis as well as a source of reactive sulfur species (RSS), including sulfane sulfur, bound sulfane sulfur, and H2S produced during anaerobic metabolism
